MNXR175213: poly(alpha-L-guluronate) lyase

Reaction: CPD-12981 (MNXM507015) + H2O (WATER) = Polysaccharides-with-L-guluronates (MNXM680726)
Not balanced or not checked.
Compounds:
- CPD-12981 (MNXM507015; seedM:cpd23673), C6H6O6*, charge -1, SMILES [*]O[C@@H]1OC(C(=O)[O-])=C[C@H](O)[C@@H]1O
- H2O (WATER; mnx:WATER), H2O, charge 0, SMILES [H]O[H]
- Polysaccharides-with-L-guluronates (MNXM680726; seedM:cpd27902), C6H8O7*, charge -1, SMILES [*]OC1O[C@@H](C(=O)[O-])[C@@H](O)[C@H](O)[C@@H]1O
EC numbers: 4.2.2.11 (guluronate-specific alginate lyase)

The same reaction in each source database:
- ModelSEED rxn18939 (poly(alpha-L-guluronate) lyase; 4.2.2.11-RXN.c; L-guluronan lyase; L-guluronate lyase; alginase II; guluronate lyase; poly(alpha-L-1,4-guluronide) exo-lyase; poly-alpha-L-guluronate lyase; poly[(1->4)-alpha-L-guluronide] exo-lyase; polyguluronate-specific alginate lyase): Polysaccharides-with-L-guluronates = H2O + CPD-12981
